peroxin-13
KEGG ortholog K13344
Symbol: PEX13

[Pathways]
* Peroxisome (map04146)
* Peroxisome - yeast (map04149)

[Diseases]
* Peroxisome biogenesis disorder (H00205)
* Zellweger syndrome (H01342)

[Genes in model organisms]
* Homo sapiens (human): PEX13
* Mus musculus (house mouse): Pex13
* Drosophila melanogaster (fruit fly): Pex13
* Caenorhabditis elegans (nematode): prx-13
* Saccharomyces cerevisiae (budding yeast): PEX13
* Arabidopsis thaliana (thale cress): PEX13
* Rattus norvegicus (rat): Pex13
* Danio rerio (zebrafish): pex13
* Schizosaccharomyces pombe (fission yeast): pex13
* Oryza sativa japonica (Japanese rice): 4342419

[Cross-references]
* TC: 3.A.20.1

[References]
* Williams C and Distel B. Pex13p: docking or cargo handling protein? Biochim Biophys Acta 1763:1585-91 (2006) doi:10.1016/j.bbamcr.2006.09.007
* Mano S et al. The Arabidopsis pex12 and pex13 mutants are defective in both PTS1- and PTS2-dependent protein transport to peroxisomes. Plant J 47:604-18 (2006) doi:10.1111/j.1365-313X.2006.02809.x
